Organism: Flammulina velutipes KACC42780

Genes, in cluster order
- fla11 (306 aa, +): terpene synthase Fla11

References: PMID 38606577

The cluster makes alpha-barbatene (FunBGCs FBGC00724).